Organism: Hydrogenobaculum sp. (strain Y04AAS1)

Sub-pathway: N-acetyl-alpha-D-glucosamine 1-phosphate from alpha-D-glucosamine 6-phosphate (route II)
Step 2 of 2: Bifunctional protein GlmU, gene glmU (HY04AAS1_0026), UniProt B4U648, EC 2.7.7.23, 2.3.1.157
  alpha-D-glucosamine 1-phosphate + acetyl-CoA = N-acetyl-alpha-D-glucosamine 1-phosphate + CoA + H(+) [RHEA:13725]
  N-acetyl-alpha-D-glucosamine 1-phosphate + UTP + H(+) = UDP-N-acetyl-alpha-D-glucosamine + diphosphate [RHEA:13509]
  Cofactors: Mg(2+)
  Location: Cytoplasm
  Evidence for the pathway: by sequence model

Sub-pathway: UDP-N-acetyl-alpha-D-glucosamine from N-acetyl-alpha-D-glucosamine 1-phosphate
Step 1 of 1: Bifunctional protein GlmU, gene glmU (HY04AAS1_0026), UniProt B4U648, EC 2.7.7.23, 2.3.1.157
  alpha-D-glucosamine 1-phosphate + acetyl-CoA = N-acetyl-alpha-D-glucosamine 1-phosphate + CoA + H(+) [RHEA:13725]
  N-acetyl-alpha-D-glucosamine 1-phosphate + UTP + H(+) = UDP-N-acetyl-alpha-D-glucosamine + diphosphate [RHEA:13509]
  Cofactors: Mg(2+)
  Location: Cytoplasm
  Evidence for the pathway: by sequence model

Pathway: UDP-N-acetyl-alpha-D-glucosamine biosynthesis (nucleotide-sugar biosynthesis) in Hydrogenobaculum sp. (strain Y04AAS1).
